Curated chemical-gene interactions, Comparative Toxicogenomics Database
Organism: Homo sapiens

The compound results in increased secretion of protein:
- CCL2, CXCL8, IL6 (PMID 17665966)

Interactions in context:
- SLC13A5 protein results in decreased abundance of the compound (PMID 32634519)

Effects on cell and tissue processes:
- [GW 6471 results in decreased ketone biosynthetic process] which results in decreased abundance of the compound, in Hep G2 Cells (PMID 32634519)

Compound: acetoacetic acid (MeSH C016635)
